NFIB (Homo sapiens): relations recorded in Comparative Toxicogenomics Database
Pathway Commons computed the links between genes from records about chemicals. Many just mean that two genes share a chemical or a treatment in the cited papers.

NFIB has its expression controlled by NOG [PMID 27188386].
NFIB is affected by 17beta-estradiol [PMID 14699072, 17404688, 19167446, 20660070]; 17beta-hydroxy-5alpha-androstan-3-one [PMID 29581250]; 5-fluorouracil [PMID 16557594]; Arsenic [PMID 31739468]; CGP 52608 [PMID 28238834]; FR900359 [PMID 37730182]; FREE Fe [PMID 31739468]; Iron [PMID 31739468]; Lactic Acid [PMID 30851411]; Manganese [PMID 17175027]; N-methyl-4-phenylpyridinium [PMID 34783303]; Zinc deficiency [PMID 16979875]; all-trans-retinoic acid [PMID 21934132]; aristolochic acid A [PMID 33212167]; benzene [PMID 20359517]; benzo[a]pyrene [PMID 31255691]; benzo[a]pyrene diol epoxide I [PMID 19150397, 20018196, 20382639]; bisphenol A [PMID 25912373, 31601247, 31629898]; butanal [PMID 26079696]; cadmium atom [PMID 35301059]; cadmium dichloride [PMID 18560533]; cisplatin [PMID 19561079, 27392435]; cobalt dichloride [PMID 19320972]; copper(II) sulfate [PMID 19549813]; coumarin [PMID 35688186].
NFIB is affected by cyclosporin A [PMID 19770486, 20106945, 27989131]; cytarabine [PMID 21198554]; dibenzo[a,l]pyrene [PMID 31255691]; dichloromethane [PMID 20359517]; dorsomorphin [PMID 27188386]; doxorubicin [PMID 17888722, 29803840]; entinostat [PMID 26272509, 27188386]; ethyl methanesulfonate [PMID 23649840]; ethylbenzene [PMID 20359517]; formaldehyde [PMID 23649840]; fulvestrant [PMID 31601247]; gold molecular entity [PMID 34973136]; leflunomide [PMID 28988120]; malathion [PMID 37047231]; manganese(II) chloride [PMID 17175027]; mercury dibromide [PMID 26272509, 27188386]; nickel atom [PMID 25583101]; nickel sulfate [PMID 22714537]; o-xylene [PMID 20359517]; panobinostat [PMID 26272509, 27188386]; paracetamol [PMID 21420995, 26690555, 33387578]; phenol red [PMID 31629898]; phenylmercury acetate [PMID 26272509, 27188386]; phorbol 13-acetate 12-myristate [PMID 16979875]; potassium chromate [PMID 22714537].
NFIB is affected by progesterone [PMID 17404688, 20660070]; rigosertib [PMID 22351695]; sodium arsenite [PMID 34032870, 36209798]; sunitinib [PMID 31533062]; titanium dioxide [PMID 34973136]; toluene [PMID 20359517]; trichloroethene [PMID 15363585, 19448997, 20359517]; tris(2-butoxyethyl) phosphate [PMID 29024780]; valproic acid [PMID 23179753, 24935251, 25192806, 27188386, 29154799].
NFIB is in a complex with RORA.